Pathway figure: Representative Examples of Gain-of-Function (GOF) Mutations That Perturb Signaling Pathways
Paper: Gain-of-Function Mutations: An Emerging Advantage for Cancer Biology. Yongsheng Li, et al. Trends Biochem Sci. ;44(8):659-674. PMC6944532, Figure 3
Automatic matches of the figure's words to Homo sapiens gene names (unchecked): CACNA1H, ITPR1, TERT, IRS1

Caption: (A) PIK3CA plays a key role by recruiting other proteins to the membrane, activating signaling cascades involved in cell growth, survival, proliferation, motility, and morphology. In normal cells, cells are simulated by growth factors (such as receptor tyrosine kinase), PIK3CA is brought to cell membrane through binding of p85 to phospho-IRS1, thereby converting PIP2 to PIP3. An E545K mutation located in the helical domain of PIK3CA improves the ability of the protein to associate with IRS1 and aids in converting PIP2 to PIP3, thereby rewiring the oncogenic signaling pathway in cancer. (B) Gain of dileucine motifs (red spheres) induced by mutations in cytosolic intrinsically disordered regions (IDRs) of GLUT1 and CACNA1H in the cellular membrane and ITPR1 in the endoplasmic reticulum (ER) may result in mislocalization from the plasma membrane to endocytic compartments. (C) C-to-T mutations and CC-to-TT substitutions in the TERT promoter gain binding sites for transcription factors (TFs) from the ETS family, thus, promoting over expression of TERT and resulting in tumor development. (D) C-to-A mutations in the 3′ untranslated region (UTR) of GEPT1 gain a binding site for miR-206*, and ultimately reduce expression of GEPT1 by inhibiting translation. Abbreviations: IRS1, insulin receptor substrate 1; SLiM, short linear motif; TERT, telomerase reverse transcriptase; TFBSs, TF binding sites.
